RHEA:54500: beta-geranylfarnesene synthase

Enzyme classification: EC 4.2.3.188, beta-geranylfarnesene synthase
Equation: (2E,6E,10E,14E)-geranylfarnesyl diphosphate = beta-geranylfarnesene + diphosphate
Participants:
- (2E,6E,10E,14E)-geranylfarnesyl diphosphate [all-trans-pentaprenyl diphosphate(3−)]: CHEBI:57907; formula C25H41O7P2, charge -3; SMILES CC(C)=CCC/C(C)=C/CC/C(C)=C/CC/C(C)=C/CC/C(C)=C/COP(=O)([O-])OP(=O)([O-])[O-]
- beta-geranylfarnesene [β-geranylfarnesene]: CHEBI:138226; formula C25H40, charge 0; SMILES C=CC(=C)CC/C=C(\C)CC/C=C(\C)CC/C=C(\C)CCC=C(C)C
- diphosphate [diphosphate(3−)]: CHEBI:33019; formula HO7P2, charge -3; SMILES O=P([O-])([O-])OP(=O)([O-])O
Reaction SMILES (left to right): CC(C)=CCC/C(C)=C/CC/C(C)=C/CC/C(C)=C/CC/C(C)=C/COP(=O)([O-])OP(=O)([O-])[O-]>>C=CC(=C)CC/C=C(\C)CC/C=C(\C)CC/C=C(\C)CCC=C(C)C.O=P([O-])([O-])OP(=O)([O-])O
Status: approved, chemically balanced.
Cross-references: MetaCyc RXN-18978; KEGG R11853

Enzymes curated in Swiss-Prot (1 proteins, 1 organisms):
- Shouchella clausii (Alkalihalobacillus clausii): bcl-ts, Trifunctional sesterterpene/triterpene/sesquarterpene synthase (M5AW86; experimental; PMID:23554321, PMID:25882275)

Literature: PMID:25882275, PMID:23554321
